PTPRB: innate immunity interactions
Curated in InnateDB. Organism: Homo sapiens.

LGALS1 interacts with PTPRB (physical association). cross-linking study, epithelial cell, neuroblastoma cell line, PMID 18838383
Phosphorylation of TEK by PTPRB (dephosphorylation; PTPRB as enzyme, TEK as enzyme target). peptide array, PMID 12237455; phosphatase assay, PMID 19167335